MNXR202793: reaction in the MetaNetX namespace

Reaction: a fatty acid (MNXM1371144) + a 1-acylglycerol (MNXM733609) = a 1,3-diacylglycerol (MNXM728235) + H2O (WATER)
Not balanced or not checked.

The same reaction in each source database:
- Rhea 78019: a 1,3-diacylglycerol + H2O = a 1-acylglycerol + a fatty acid + H(+)
